MIR31 (microRNA 31)
Signalling relations curated in SPIKE. Organism: Homo sapiens.

Downstream: MIR31 inhibits (-) FZD3. Luciferase activity assay [Valastyan 2009, PMID 19524507]
Downstream: MIR31 inhibits (-) MPRIP. Luciferase activity assay [Valastyan 2009, PMID 19524507]
Downstream: MIR31 inhibits (-) FOXP3. Luciferase activity assay [Rouas 2009, PMID 19408243]
Downstream: MIR31 inhibits (-) LATS2. Real-Time RT-PCR [Liu 2010, PMID 20237410]
Downstream: MIR31 inhibits (-) MMP16. Luciferase activity assay [Valastyan 2009, PMID 19524507]
Downstream: MIR31 inhibits (-) PPP2R2A. Real-Time RT-PCR [Liu 2010, PMID 20237410]
Downstream: MIR31 inhibits (-) ITGA5. Luciferase activity assay [Valastyan 2009, PMID 19524507]
Downstream: MIR31 inhibits (-) RDX. Luciferase activity assay [Valastyan 2009, PMID 19524507]
Downstream: MIR31 inhibits (-) RHOA. Luciferase activity assay [Valastyan 2009, PMID 19524507]
Downstream: MIR31 inhibits (-) CASR. lacZ activity assay [Liu 2010, PMID 20145132]